Pathway figure: Nonsense-mediated RNA decay and its bipolar function in cancer
Paper: Nonsense-mediated RNA decay and its bipolar function in cancer. Gonçalo Nogueira, et al. Mol Cancer. 2021;20:72. PMC8082775, F3
Automatic matches of the figure's words to Homo sapiens gene names (unchecked): UPF1, MAP3K14, NDUFA13, UPF3A, GLI1, EIF2A, ATF4, SLC7A11
Automatic matches of the figure's words to Mus musculus gene names (unchecked): Upf1, Map3k14, Upf3a, Gli1, Eif2a, Atf4, Slc7a11

Caption: Roles of nonsense-mediated mRNA decay (NMD) in cancer. a Disabling mutations or changes in the gene expression level of the key NMD factors (UPF1 as an example) occur in different cancer types [for example, lung inflammatory myofibroblastic tumor (IMT), pancreatic adenosquamous carcinoma (ASC), lung adenocarcinoma (ADC), and hepatocellular carcinoma (HCC)]. The case on the left represents mutated (Mut) UPF1, which leads to a decreased NMD activity resulting in the upregulation of an NMD target encoding the mitogen activated protein kinase kinase kinase 14 (MAP 3 K14) and stimulating NF-κB (nuclear factor kappa-light-chain-enhancer of activated B cells) activity, thus inducing chemokine production and immune infiltrations. The example in the middle illustrates lower NMD activity due to the downregulation of UPF1, which causes the upregulation of several factors of the transforming growth factor beta (TGF-β) pathway. This favors the epithelial-mesenchymal transition (EMT) and consequently, the number of metastatic events. The example on the right shows the interaction between three oncoproteins, STAT3, GLI1 and tGL1, to induce higher protein levels of UPF3A, which inhibits NMD activity, increasing malignant progression of the tumor. b Tumor suppressor genes can completely loss their function by PTC acquisition and subsequent NMD degradation, combined with either deletion of the wild-type allele, or haploinsufficiency of the remaining allele. On the other hand, a tumor suppressor gene can experience an NMD-resistant mutation, leading to a dominant-negative protein that hampers the wild-type function. c The tumor microenvironment modulates NMD in order to overcome different types of cellular stresses associated with the unconstrained growth of the tumor. Stresses such as hypoxia, production of reactive oxygen species (ROS), or nutrient deprivation promote, eIF2α phosphorylation, which inhibits NMD and therefore, several mRNAs encoding stress-responsive factors are stabilized, allowing tumor progression and adaptation. WT: wild type; PTC: premature termination codon; aa: amino acid
